Organism: Homo sapiens

Regulation collected from pathway and interaction resources:
1. DKK1 (Dickkopf-related protein 1) activates [this gene product] [CellTalkDB, Cui2007, EMBRACE, Fantom5, HINT, HPMR, HPRD, IntAct, Ramilowski2015, SIGNOR, SPIKE, STRING, SignaLink3, Wang, connectomeDB2020, iTALK; PMID 12050670, 12527209, 17804805, 27524201, 23331499]
2. DKK2 (Dickkopf-related protein 2) acts on [this gene product] [Cellinker, connectomeDB2020; PMID 12527209, 23484855]
3. CD79B (B-cell antigen receptor complex-associated protein beta chain) acts on [this gene product] [Cellinker; PMID 32589946]
4. CNTN2 (Contactin-2) acts on [this gene product] [Cellinker; PMID 32589946]
5. DKK3 (Dickkopf-related protein 3) acts on [this gene product] [CellTalkDB; PMID 12527209]
6. DKK4 (Dickkopf-related protein 4) acts on [this gene product] [Cellinker, connectomeDB2020; PMID 29925589]
7. GLI1 (Transcription activator GLI1) represses transcription of [this gene product] [TFactS; PMID 19095649]
8. hsa-miR-431-5p targets the mRNA of [this gene product] [miRTarBase; PMID 24167472]
9. hsa-miR-451b targets the mRNA of [this gene product] [miRTarBase; PMID 33725258]

Intercellular roles and location: adhesion, cell adhesion, cell surface, extracellular, intracellular, plasma membrane, plasma membrane transmembrane, receptor, transmembrane, transmembrane predicted
NetPath pathways: Wnt
SignaLink pathways: WNT

Target: KREMEN1
Identifier: Q96MU8
Protein name: Kremen protein 1